N,N'-bis(salicylideneamino)ethane-manganese(II)
Homo sapiens, Comparative Toxicogenomics Database, MeSH C090577

N,N'-bis(salicylideneamino)ethane-manganese(II) results in decreased metabolism of protein:
- IAPP (PMID 23528352)

Effects on cell and tissue processes:
- N,N'-bis(salicylideneamino)ethane-manganese(II) analog inhibits the reaction [Copper Sulfate promotes the reaction [Disulfiram results in increased negative regulation of cell population proliferation]], in Prostate, Cell Line, Tumor (PMID 25320179)
- N,N'-bis(salicylideneamino)ethane-manganese(II) analog inhibits the reaction [Disulfiram results in increased negative regulation of cell population proliferation], in Prostate, Cell Line, Tumor (PMID 25320179)
